Reaction: CPLX0-8061 = EG11320-MONOMER + Zn(2+)
Not balanced or not checked.
Compounds:
- CPLX0-8061 (MNXM507185; seedM:cpd29176)
- EG11320-MONOMER (MNXM511684; seedM:cpd29229)
- Zn(2+) (MNXM729215; chebi:29105), Zn, charge 2, SMILES [Zn+2]

The same reaction in each source database:
- ModelSEED: Zn2+ + EG11320-MONOMER = CPLX0-8061

Names: RXN0-6471.c

Source identifiers: ModelSEED rxn28756
MetaNetX MNXR178494
